MNXR189354: reaction in the MetaNetX namespace

Reaction: NADH + A = AH2 + NAD(+)
Not balanced or not checked.
Compounds:
- NADH (MNXM10; chebi:57945), C21H27N7O14P2, charge -2, SMILES NC(=O)C1=CN([C@@H]2O[C@H](COP(=O)([O-])OP(=O)([O-])OC[C@H]3O[C@@H](N4C=NC5=C4N=CN=C5N)[C@H](O)[C@@H]3O)[C@@H](O)[C@H]2O)C=CC1
- A (MNXM35; chebi:13193), H4*, charge 0, SMILES [H][*]([H])([H])[H]
- AH2 (MNXM1105763; chebi:17499), H4*, charge 0, SMILES [H][*]([H])([H])[H]
- NAD(+) (MNXM8; chebi:57540), C21H26N7O14P2, charge -1, SMILES NC(=O)C1=CC=C[N+]([C@@H]2O[C@H](COP(=O)([O-])OP(=O)([O-])OC[C@H]3O[C@@H](N4C=NC5=C4N=CN=C5N)[C@H](O)[C@@H]3O)[C@@H](O)[C@H]2O)=C1

The same reaction in each source database:
- Rhea 11356: A + NADH + H(+) = AH2 + NAD(+)
